Wnt signaling deregulation in the aging brain and in AD
Wnt Signaling Deregulation in the Aging and Alzheimer’s Brain. Ernest Palomer, et al. Front Cell Neurosci. 2019;13:227. PMC6538920, F2

Wnt signaling deregulation in the aging brain and in AD. (A) Wnt signaling components are deregulated in both the aging and AD brain. Notably, the Wnt antagonist Dkk1 is upregulated, whereas Wnt ligands, Dvl, ß-catenin, and TCF are downregulated, leading to decreased canonical Wnt signaling. (B) As Dkk1 mainly affects the canonical Wnt signaling pathway, we propose a model by which elevation of Dkk1 results in an imbalance between the Wnt/ß-catenin and PCP pathways, resulting in synaptic defects and synapse loss. (C) In the brain of AD subjects and AD mouse models, the Wnt antagonist Dkk1 is elevated, leading to increased activity of both Gsk3ß and ROCK, thus resulting in reduced Wnt/ß-catenin signaling and increased PCP signaling. The activation of these two kinases leads to synapse vulnerability but the precise mechanisms downstream remain to be defined. A possible mechanism is that tau phosphorylation and actin remodeling contribute to synaptic changes (gray arrows and diffuse red boxes in the scheme) and subsequent cognitive deficits. These results suggest that pharmacologically targeting Wnt signaling could be a promising therapeutic strategy for synapse protection in AD.

Candidate Homo sapiens genes, from OCR of the figure and alias matching: DKK1, CTNNB1, LRP6, LRP5, GSK3B
